PLA2 and PI3K/PTEN regulate chemotaxis in Dictyostelium
The regulation of cell motility and chemotaxis by phospholipid signaling. Verena Kölsch, et al. J Cell Sci. ;121(Pt 5):551-559. PMC2671295, F2

PLA2 and PI3K/PTEN regulate chemotaxis in Dictyostelium. In Dictyostelium, chemotaxis is regulated by at least two intertwined and partly redundant pathways involving PI3K and PLA2. Both pathways are regulated by extracellular cAMP. The PI3K pathway is regulated, via PtdIns(4,5)P2 (PIP2)/PTEN, by PLC. The PLA2 pathway depends on cytosolic Ca2+, which is regulated by IP3 (thus partly by PLC), fatty acids and Ca2+ uptake. In steep gradients, either pathway is dispensable; in shallow gradients, both pathways are necessary to allow efficient chemotaxis (see text for details). Red arrows indicate enzymatic reactions. PL, phospholipids; Lyso-PL, lyso-phospholipids; Gαβγ, heterotrimeric G protein; cAR1, cAMP receptor; PIP3, PtdIns(3,4,5)P3.
